RHEA:34791: 2-hydroxyethylphosphonate dioxygenase

Enzyme classification: EC 1.13.11.72, 2-hydroxyethylphosphonate dioxygenase
Equation: 2-hydroxyethylphosphonate + O2 = hydroxymethylphosphonate + formate + H(+)
Left side:
- 2-hydroxyethylphosphonate [2-hydroxyethylphosphonic acid(1−)]: CHEBI:60991; formula C2H6O4P, charge -1; SMILES O=P([O-])(O)CCO
- O2 [dioxygen]: CHEBI:15379; formula O2, charge 0; SMILES O=O
Right side:
- hydroxymethylphosphonate [hydroxymethylphosphonate(1−)]: CHEBI:71199; formula CH4O4P, charge -1; SMILES O=P([O-])(O)CO
- formate: CHEBI:15740; formula CHO2, charge -1; SMILES O=C[O-]
- H(+) [hydron]: CHEBI:15378; formula H, charge 1; SMILES [H+]
Reaction SMILES (left to right): O=P([O-])(O)CCO.O=O>>O=P([O-])(O)CO.[H]C(=O)[O-].[H+]
Status: approved, chemically balanced.
Cross-references: MetaCyc RXN-10824; KEGG R08864

Enzymes curated in Swiss-Prot (1 proteins, 1 organisms):
- Streptomyces viridochromogenes (strain DSM 40736 / JCM 4977 / BCRC 1201 / Tue 494): hepD, 2-hydroxyethylphosphonate dioxygenase (Q5IW40; experimental; PMID:19516340, PMID:19839620, PMID:21381767, PMID:21711001)

Literature: PMID:19516340, PMID:21381767, PMID:21711001, PMID:19839620
